Crosstalk between Hedgehog and other pathways in the intestinal tract
Emerging roles of the Hedgehog signalling pathway in inflammatory bowel disease. Zhuo Xie, et al. Cell Death Discov. 2021;7:314. PMC8548344, F2

β-catenin is a target gene of Hh/Gli2 signalling. Hh signalling can enhance Wnt signalling by inducing the expression of β-catenin in the colon during IBD and CAC. Epithelial Ihh and Shh upregulate the expression of Wnt2B in intestinal mesenchymal cells during chronic intestinal inflammation. The subepithelial Gli1-positive mesenchymal cells express high levels of Wnt2B. Dhh-activated Hh signalling positively regulates epithelial cell-produced Wnt2B expression following IEC injury and regeneration. Gli1-expressing mesenchymal cells serve as a reserve Wnt source during recovery from DSS-induced colitis in mice, thereby enhancing Wnt signalling. Shh is a target gene of NK-κB and can be induced by the activation of NK-κB in inflamed intestinal epithelial cells. NK-κB mediates NOD2-iNOS/NO-NUMB-mediated Shh signalling activation, which plays a role in modulating inflammatory responses in IBD. TNF-a/NF-κB signalling promotes the activation of Hh/Gli1/Gli2 signalling in DSS- or AOM/DSS-induced colitis. Arrows and blunt ends indicate activation and inhibition, respectively. The blue arrows indicate a special condition where Gli1 is overexpressed in mesenchymal cells. NOD2 the nucleotide-binding oligomerization domain 2, iNOS inducible nitric-oxide synthase, NO nitric oxide, NF-κB nuclear factor-kappaB, Ihh Indian hedgehog, Dhh Desert hedgehog, Shh Sonic hedgehog, Ptch Patched, Smo Smoothened, Gli1 Glioma-associated oncogene 1, Gli2 Glioma-associated oncogene 2, AOM-DSS azoxymethane and dextran sodium sulphate, JMJD2D jumonji domain-containing protein 2D.

Candidate Homo sapiens genes, from OCR of the figure and alias matching: SMO, GLI2, GLI1, WNT2B, NUMB, NOD2, CTNNB1
